Reaction: Ceramide 1 Sphinganinen C240 [side 1] = Ceramide 1 Sphinganinen C240 [side 2]
Mass and charge balanced. Transport between compartments.
Compounds:
- Ceramide 1 Sphinganinen C240 (MNXM2986; biggM:cer1_24)

The same reaction in each source database:
- BiGG: Ceramide 1  Sphinganinen C240  C42H85NO3 [endoplasmic reticulum] = Ceramide 1  Sphinganinen C240  C42H85NO3 [cytosol]

Names: Ceramide 1 C24 endoplasmic reticular transport

Source identifiers: BiGG CER1_24ter
MetaNetX MNXR96630
